Relations of Homo sapiens TMEM165 in Comparative Toxicogenomics Database, through Pathway Commons

TMEM165 is affected by (+)-catechin [PMID 24763279]; (-)-epigallocatechin 3-gallate [PMID 22079256]; aflatoxin B1 [PMID 27153756]; aristolochic acid A [PMID 33212167]; atrazine [PMID 22378314, 26518232]; benzo[a]pyrene diol epoxide I [PMID 19150397, 20018196, 20382639]; cyclosporin A [PMID 20106945, 25562108]; doxorubicin [PMID 29803840]; gold molecular entity [PMID 34973136]; ivermectin [PMID 32959892]; methylarsonous acid [PMID 23487506]; nickel atom [PMID 25583101]; nickel dichloride [PMID 17312168]; potassium chromate [PMID 22079256]; quercetin [PMID 21632981]; ribonucleotide; torcetrapib [PMID 23228038]; valproic acid [PMID 23179753].